protocatechuate degradation I (meta-cleavage pathway)

8 reactions in ModelSEED biochemistry, ordered through shared intermediates.

1. 4-carboxy-4-hydroxy-2-oxoadipate oxaloacetate-lyase (pyruvate-forming) (rxn00255): 4-Carboxy-4-hydroxy-2-oxoadipate <=> Pyruvate + Oxaloacetate. EC 4.1.3.17; dG'0 3.2 +/- 0.7 kcal/mol (eQuilibrator)
2. oxaloacetate carboxy-lyase (pyruvate-forming) (rxn00162): Oxaloacetate + H+ => CO2 + Pyruvate. EC 1.1.1.38, 1.1.1.40, 4.1.1.112, 4.1.1.3; dG'0 -4.9 +/- 0.9 kcal/mol (Group contribution)
3. Protocatechuate:oxygen 4,5-oxidoreductase (decyclizing) (rxn01193): O2 + Protocatechuate => H+ + 4-Carboxy-2-hydroxymuconate semialdehyde. EC 1.13.11.8
4. 2-Hydroxy-2-hydropyrone-4,6-dicarboxylate lyase (decyclizing) (rxn03097): 4-Carboxy-2-hydroxymuconate semialdehyde => 2-Hydroxy-2-hydropyrone-4,6-dicarboxylate. EC 5.5.1.1
5. 4-carboxy-2-hydroxymuconate semialdehyde hemiacetal:NADP+ 2-oxidoreductase (rxn02982): NADP + 2-Hydroxy-2-hydropyrone-4,6-dicarboxylate <=> NADPH + H+ + 2-Pyrone-4,6-dicarboxylate. EC 1.1.1.312, 1.2.1.45
6. 2-pyrone-4,6-dicarboxylate hydrolase (rxn23791): H2O + 2-Pyrone-4,6-dicarboxylate => H+ + 4-Oxalomesaconate. EC 3.1.1.57
7. 4-oxalomesaconate keto-enol-isomerase (rxn16552): 4-Oxalomesaconate <=> 4-Carboxy-2-hydroxy-cis,cis-muconate. EC 5.3.2.8, 5.3.3.16; dG'0 3.9 +/- 0.2 kcal/mol (eQuilibrator)
8. R04399 (rxn03050): 4-Carboxy-4-hydroxy-2-oxoadipate <=> H2O + 4-Carboxy-2-hydroxy-cis,cis-muconate. EC 4.2.1.-, 4.2.1.83; dG'0 5.4 +/- 0.5 kcal/mol (eQuilibrator)

Classes: Vanillin Degradation; Protocatechuate Degradation; Aromatic Compound Degradation; Degradation/Utilization/Assimilation

Contained in: superpathway of vanillin and vanillate degradation